probable ATP-binding component of ABC transporter (PA0206)

Organism: Pseudomonas aeruginosa PAO1
Location: Cytoplasmic Membrane
General function: transport, polyamine transport
Specific function: hydrolase activity, acting on acid anhydrides, catalyzing transmembrane movement of substances, putrescine-importing ATPase activity, spermidine-importing ATPase activity, ATPase activity, transporter activity, ATP binding, polyamine-transporting ATPase activity

Gene Ontology
Component: membrane; ATP-binding cassette (ABC) transporter complex
Function: hydrolase activity, acting on acid anhydrides, catalyzing transmembrane movement of substances; putrescine-importing ATPase activity; spermidine-importing ATPase activity; ATPase activity; transporter activity; ATP binding; polyamine-transporting ATPase activity
Process: transport; polyamine transport